Protocadherin beta-6 (gene PCDHB6, UniProt Q9Y5E3, HMDBP07896, locus 5q31); also called PCDH-beta-6

Organism: Homo sapiens
Location: Cell membrane; Single-pass type I membrane protein
General function: Involved in calcium ion binding
Specific function: Potential calcium-dependent cell-adhesion protein. May be involved in the establishment and maintenance of specific neuronal connections in the brain
Domains: Cadherin (PF00028), Cadherin_2 (PF08266)

Associated metabolites
Calcium

Gene Ontology
Component: cell part; membrane; plasma membrane
Function: ion binding; cation binding; metal ion binding; binding; calcium ion binding
Process: cellular process; cell adhesion; cell-cell adhesion; homophilic cell adhesion

References
PMID 18669648, PMID 10380929, PMID 11322959